Pathway figure: PI3K/AKT pathway in squamous cell carcinoma with an especial focus on head and neck cancers
Paper: Role of PI3K/AKT pathway in squamous cell carcinoma with an especial focus on head and neck cancers. Soudeh Ghafouri-Fard, et al. Cancer Cell Int. 2022;22:254. PMC9375325, F2
Possible Homo sapiens genes, matched automatically to the figure's text: ITGB4, LTBP2, LAMC2, FBXW7, CDH2, FOXO1, CDH1, CD28, EFNA3, PTEN, GSK3B, AGK, PDPK1, BAD, BAX, PDCD4

Caption: A schematic representation of the role of several ncRNAs in regulating the PI3K/AKT/mTOR signaling pathway in OSCC, TSCC and Cutaneous SCC. Accumulating evidence has revealed that various ncRNAs (lncRNAs, circRNAs, and miRNAs) could be negatively involved in triggering different kinds of SCCs via activating PI3K/AKT/mTOR signaling cascade. As an illustration, previous study has authenticated that up-regulation of lncRNA MALAT1 could promote the proliferation, migration, and invasion of tongue cancer cells via increasing the expression levels of AKT and MMP-9 []. Another finding confirms that overexpression of miR-21-5p could inhibit apoptosis via down-regulating the expression levels of PDCD4 as well as pro-apoptotic protein Bax and up-regulating FOXO1 and Bcl2 through directly activating the PI3K/AKT pathway in tongue squamous cell carcinoma []. Furthermore, mounting research has demonstrated that miRNA‑451a via directly targeting PDPK1 could suppress cutaneous squamous cell carcinoma development by modulating the PI3K/AKT signaling pathway []. Green lines indicate the positive regulatory effect among ncRNAs and their targets, and red lines depict negative one among them. All the information regarding the role of these ncRNAs involved in the regulation of the PI3K/AKT signaling pathway in several kinds of squamous cell carcinomas can be seen in Tables ,
